Ortholog: amyloid beta A4 precursor protein-binding family B member 3
KEGG ortholog K29101
Symbol: APBB3, FE65L2
